EC 2.3.1.157: glucosamine-1-phosphate N-acetyltransferase (part 2 of 2)

Class: Transferases (EC 2.-.-.-) > Acyltransferases (EC 2.3.-.-) > Transferring groups other than amino-acyl groups (EC 2.3.1.-)
Reaction catalysed:
- alpha-D-glucosamine 1-phosphate + acetyl-CoA = N-acetyl-alpha-D-glucosamine 1-phosphate + CoA + H(+)
Rhea reactions: alpha-D-glucosamine 1-phosphate + acetyl-CoA = N-acetyl-alpha-D-glucosamine 1-phosphate + CoA + H(+) (RHEA:13725)
Comments:
- The enzyme from several bacteria has been shown to be bifunctional and also to possess the activity of EC 2.7.7.23.
Cofactors recorded on its proteins: Mg(2+) (596), Co(2+) (3), Ca(2+) (1), Mn(2+) (1)
Pathways recorded on its proteins:
- Nucleotide-sugar biosynthesis; UDP-N-acetyl-alpha-D-glucosamine biosynthesis; N-acetyl-alpha-D-glucosamine 1-phosphate from alpha-D-glucosamine 6-phosphate (route II) (603)
- Nucleotide-sugar biosynthesis; UDP-N-acetyl-alpha-D-glucosamine biosynthesis; UDP-N-acetyl-alpha-D-glucosamine from N-acetyl-alpha-D-glucosamine 1-phosphate (603)
- Bacterial outer membrane biogenesis; LPS lipid A biosynthesis (596)

- Listeria monocytogenes serotype 4b (strain CLIP80459): glmU (C1KYD1)
- Listeria monocytogenes serotype 4b (strain F2365): glmU (Q724L5)
- Listeria monocytogenes serovar 1/2a (strain ATCC BAA-679 / EGD-e): glmU (Q8YAD4)
- Listeria welshimeri serovar 6b (strain ATCC 35897 / DSM 20650 / CCUG 15529 / CIP 8149 / NCTC 11857 / SLCC 5334 / V8): glmU (A0AF03)
- Mannheimia succiniciproducens (strain KCTC 0769BP / MBEL55E): glmU (Q65R54)
- Maricaulis maris (strain MCS10) (Caulobacter maris): glmU (Q0AR24)
- Marinobacter nauticus (strain ATCC 700491 / DSM 11845 / VT8) (Marinobacter aquaeolei): glmU (A1U7H2)
- Marinomonas sp. (strain MWYL1): glmU (A6VTC6)
- Mesorhizobium japonicum (strain LMG 29417 / CECT 9101 / MAFF 303099) (Mesorhizobium loti (strain MAFF 303099)): glmU (Q98LX2)
- Methanocaldococcus jannaschii (strain ATCC 43067 / DSM 2661 / JAL-1 / JCM 10045 / NBRC 100440) (Methanococcus jannaschii): glmU (Q58501)
- Methanococcus aeolicus (strain ATCC BAA-1280 / DSM 17508 / OCM 812 / Nankai-3): Maeo_0642 (A6UUQ4)
- Methanococcus maripaludis (strain C5 / ATCC BAA-1333): MmarC5_0513 (A4FX98)
- Methanococcus maripaludis (strain C7 / ATCC BAA-1331): MmarC7_0329 (A6VG23)
- Methanococcus maripaludis (strain DSM 14266 / JCM 13030 / NBRC 101832 / S2 / LL): MMP1076 (Q6LYB5)
- Methanococcus vannielii (strain ATCC 35089 / DSM 1224 / JCM 13029 / OCM 148 / SB): Mevan_0399 (A6UP85)
- Methylibium petroleiphilum (strain ATCC BAA-1232 / LMG 22953 / PM1): glmU (A2SD80)
- Methylobacillus flagellatus (strain ATCC 51484 / DSM 6875 / VKM B-1610 / KT): glmU (Q1GXN2)
- Methylococcus capsulatus (strain ATCC 33009 / NCIMB 11132 / Bath): glmU (Q60CR2)
- Micrococcus luteus (strain ATCC 4698 / DSM 20030 / JCM 1464 / CCM 169 / CCUG 5858 / IAM 1056 / NBRC 3333 / NCIMB 9278 / NCTC 2665 / VKM Ac-2230) (Micrococcus lysodeikticus): glmU (C5C9D1)
- Microcystis aeruginosa (strain NIES-843 / IAM M-2473): glmU (B0JJ82)
- Moorella thermoacetica (strain ATCC 39073 / JCM 9320): glmU (Q2RMC5)
- Mycobacterium avium (strain 104): glmU (A0QBW9)
- Mycobacterium bovis (strain ATCC BAA-935 / AF2122/97): glmU (Q7VF00)
- Mycobacterium bovis (strain BCG / Pasteur 1173P2): glmU (A1KHF6)
- Mycobacterium bovis (strain BCG / Tokyo 172 / ATCC 35737 / TMC 1019): glmU (C1AM09)
- Mycobacterium leprae (strain Br4923): glmU (B8ZU67)
- Mycobacterium leprae (strain TN): glmU (Q9CD44)
- Mycobacterium marinum (strain ATCC BAA-535 / M): glmU (B2HDJ0)
- Mycobacterium sp. (strain JLS): glmU (A3Q5G5)
- Mycobacterium sp. (strain KMS): glmU (A1UL17)
- Mycobacterium sp. (strain MCS): glmU (Q1B431)
- Mycobacterium tuberculosis (strain ATCC 25177 / H37Ra): glmU (A5U161)
- Mycobacterium tuberculosis (strain ATCC 25618 / H37Rv): glmU (P9WMN3)
- Mycobacterium tuberculosis (strain CDC 1551 / Oshkosh): glmU (P9WMN2)
- Mycobacterium ulcerans (strain Agy99): glmU (A0PW60)
- Mycolicibacterium gilvum (strain PYR-GCK) (Mycobacterium gilvum (strain PYR-GCK)): glmU (A4T6M7)
- Mycolicibacterium paratuberculosis (strain ATCC BAA-968 / K-10) (Mycobacterium paratuberculosis): glmU (Q741V3)
- Mycolicibacterium smegmatis (strain ATCC 700084 / mc(2)155) (Mycobacterium smegmatis): glmU (A0R3C7)
- Mycolicibacterium vanbaalenii (strain DSM 7251 / JCM 13017 / BCRC 16820 / KCTC 9966 / NRRL B-24157 / PYR-1) (Mycobacterium vanbaalenii): glmU (A1TEF5)
- Myxococcus xanthus (strain DK1622): glmU (Q1DCI1)
- Nautilia profundicola (strain ATCC BAA-1463 / DSM 18972 / AmH): glmU (B9LAA1)
- Neisseria gonorrhoeae: glmU (Q50986)
- Neisseria gonorrhoeae (strain ATCC 700825 / FA 1090): glmU (Q5F577)
- Neisseria meningitidis serogroup A / serotype 4A (strain DSM 15465 / Z2491): glmU (Q9JWN3)
- Neisseria meningitidis serogroup B (strain ATCC BAA-335 / MC58): glmU (Q9K1P3)
- Neisseria meningitidis serogroup C (strain 053442): glmU (A9LZT7)
- Neisseria meningitidis serogroup C / serotype 2a (strain ATCC 700532 / DSM 15464 / FAM18): glmU (A1KR65)
- Nitratidesulfovibrio vulgaris (strain ATCC 29579 / DSM 644 / CCUG 34227 / NCIMB 8303 / VKM B-1760 / Hildenborough) (Desulfovibrio vulgaris): glmU (Q728D5)
- Nitratidesulfovibrio vulgaris (strain DP4) (Desulfovibrio vulgaris): glmU (A1VAZ5)
- Nitratidesulfovibrio vulgaris (strain DSM 19637 / Miyazaki F) (Desulfovibrio vulgaris): glmU (B8DKH2)
- Nitratiruptor sp. (strain SB155-2): glmU (A6Q403)
- Nitrobacter hamburgensis (strain DSM 10229 / NCIMB 13809 / X14): glmU (Q1QME9)
- Nitrobacter winogradskyi (strain ATCC 25391 / DSM 10237 / CIP 104748 / NCIMB 11846 / Nb-255): glmU (Q3SRP6)
- Nitrosococcus oceani (strain ATCC 19707 / BCRC 17464 / JCM 30415 / NCIMB 11848 / C-107): glmU (Q3J6N3)
- Nitrosomonas europaea (strain ATCC 19718 / CIP 103999 / KCTC 2705 / NBRC 14298): glmU (Q82XP7)
- Nitrosomonas eutropha (strain DSM 101675 / C91 / Nm57): glmU (Q0AJA8)
- Nitrosospira multiformis (strain ATCC 25196 / NCIMB 11849 / C 71): glmU (Q2YCA1)
- Nocardia farcinica (strain IFM 10152): glmU (Q5YQ11)
- Nostoc punctiforme (strain ATCC 29133 / PCC 73102): glmU (B2IU73)
- Nostoc sp. (strain PCC 7120 / SAG 25.82 / UTEX 2576): glmU (Q8YQB2)
- Novosphingobium aromaticivorans (strain ATCC 700278 / DSM 12444 / CCUG 56034 / CIP 105152 / NBRC 16084 / F199): glmU (Q2G929)
- Oceanobacillus iheyensis (strain DSM 14371 / CIP 107618 / JCM 11309 / KCTC 3954 / HTE831): glmU (Q8CXP9)
- Oenococcus oeni (strain ATCC BAA-331 / PSU-1): glmU (Q04DS4)
- Oleidesulfovibrio alaskensis (strain ATCC BAA-1058 / DSM 17464 / G20) (Desulfovibrio alaskensis): glmU (Q313W4)
- Paenarthrobacter aurescens (strain TC1): glmU (A1R4G1)
- Paraburkholderia phymatum (strain DSM 17167 / CIP 108236 / LMG 21445 / STM815) (Burkholderia phymatum): glmU (B2JIL7)
- Paraburkholderia phytofirmans (strain DSM 17436 / LMG 22146 / PsJN) (Burkholderia phytofirmans): glmU (B2T6U5)
- Paraburkholderia xenovorans (strain LB400): glmU (Q13T65)
- Paracidovorax citrulli (strain AAC00-1) (Acidovorax citrulli): glmU (A1TUE2)
- Paracoccus denitrificans (strain Pd 1222): glmU (A1AZN6)
- Paramagnetospirillum magneticum (strain ATCC 700264 / AMB-1) (Magnetospirillum magneticum): glmU (Q2W7U1)
- Parasynechococcus marenigrum (strain WH8102): glmU (Q7U7I0)
- Parvibaculum lavamentivorans (strain DS-1 / DSM 13023 / NCIMB 13966): glmU (A7HXP0)
- Pasteurella multocida (strain Pm70): glmU (Q9CK29)
- Pectobacterium atrosepticum (strain SCRI 1043 / ATCC BAA-672) (Erwinia carotovora subsp. atroseptica): glmU (Q6CYJ8)
- Pectobacterium carotovorum subsp. carotovorum (strain PC1): glmU (C6DJH5)
- Pediococcus pentosaceus (strain ATCC 25745 / CCUG 21536 / LMG 10740 / 183-1w): glmU (Q03HD2)
- Pelobacter propionicus (strain DSM 2379 / NBRC 103807 / OttBd1): glmU (A1ALB2)
- Pelotomaculum thermopropionicum (strain DSM 13744 / JCM 10971 / SI): glmU (A5D662)
- Photobacterium profundum (strain SS9): glmU (Q6LLH1)
- Photorhabdus laumondii subsp. laumondii (strain DSM 15139 / CIP 105565 / TT01) (Photorhabdus luminescens subsp. laumondii): glmU (Q7NA96)
- Picosynechococcus sp. (strain ATCC 27264 / PCC 7002 / PR-6) (Agmenellum quadruplicatum): glmU (B1XLT6)
- Polaromonas naphthalenivorans (strain CJ2): glmU (A1VJM6)
- Polaromonas sp. (strain JS666 / ATCC BAA-500): glmU (Q12FR3)
- Priestia megaterium (Bacillus megaterium): glmU (P28017)
- Prochlorococcus marinus (strain AS9601): glmU (A2BQ92)
- Prochlorococcus marinus (strain MIT 9211): glmU (A9BAV8)
- Prochlorococcus marinus (strain MIT 9215): glmU (A8G3X7)
- Prochlorococcus marinus (strain MIT 9301): glmU (A3PBY5)
- Prochlorococcus marinus (strain MIT 9312): glmU (Q31BS3)
- Prochlorococcus marinus (strain MIT 9313): glmU (Q7V8F2)
- Prochlorococcus marinus (strain MIT 9515): glmU (A2BVS4)
- Prochlorococcus marinus (strain NATL2A): glmU (Q46LT9)
- Prochlorococcus marinus (strain SARG / CCMP1375 / SS120): glmU (Q7VBP2)
- Prochlorococcus marinus subsp. pastoris (strain CCMP1986 / NIES-2087 / MED4): glmU (Q7V274)
- Proteus mirabilis (strain HI4320): glmU (B4F0E9)
- Pseudarthrobacter chlorophenolicus (strain ATCC 700700 / DSM 12829 / CIP 107037 / JCM 12360 / KCTC 9906 / NCIMB 13794 / A6) (Arthrobacter chlorophenolicus): glmU (B8HFD9)
- Pseudoalteromonas atlantica (strain T6c / ATCC BAA-1087): glmU (Q15P09)
- Pseudoalteromonas translucida (strain TAC 125): glmU (Q3IK30)
- Pseudomonas aeruginosa (strain ATCC 15692 / DSM 22644 / CIP 104116 / JCM 14847 / LMG 12228 / 1C / PRS 101 / PAO1): glmU (Q9HT22)
- Pseudomonas aeruginosa (strain LESB58): glmU (B7V789)
- Pseudomonas aeruginosa (strain UCBPP-PA14): glmU (Q02DF6)
- Pseudomonas entomophila (strain DSM 28517 / CCUG 61470 / CECT 7985 / L48): glmU (Q1I2I9)
- Pseudomonas fluorescens (strain ATCC BAA-477 / NRRL B-23932 / Pf-5): glmU (Q4K3B1)
- Pseudomonas fluorescens (strain Pf0-1): glmU (Q3K443)
- Pseudomonas fluorescens (strain SBW25): glmU (C3K1E4)
- Pseudomonas paraeruginosa (strain DSM 24068 / PA7) (Pseudomonas aeruginosa (strain PA7)): glmU (A6VF30)
- Pseudomonas putida (strain ATCC 47054 / DSM 6125 / CFBP 8728 / NCIMB 11950 / KT2440): glmU (Q88BX6)
- Pseudomonas putida (strain ATCC 700007 / DSM 6899 / JCM 31910 / BCRC 17059 / LMG 24140 / F1): glmU (A5WBA1)
- Pseudomonas putida (strain GB-1): glmU (B0KRA6)
- Pseudomonas savastanoi pv. phaseolicola (strain 1448A / Race 6) (Pseudomonas syringae pv. phaseolicola (strain 1448A / Race 6)): glmU (Q48BG7)
- Pseudomonas syringae pv. syringae (strain B728a): glmU (Q4ZL26)
- Pseudomonas syringae pv. tomato (strain ATCC BAA-871 / DC3000): glmU (Q87TT6)
- Pseudothermotoga lettingae (strain ATCC BAA-301 / DSM 14385 / NBRC 107922 / TMO) (Thermotoga lettingae): glmU (A8F4D4)
- Psychrobacter arcticus (strain DSM 17307 / VKM B-2377 / 273-4): glmU (Q4FPY8)
- Psychrobacter cryohalolentis (strain ATCC BAA-1226 / DSM 17306 / VKM B-2378 / K5): glmU (Q1Q830)
- Psychrobacter sp. (strain PRwf-1): glmU (A5WHT0)
- Psychromonas ingrahamii (strain DSM 17664 / CCUG 51855 / 37): glmU (A1SZH6)
- Ralstonia nicotianae (strain ATCC BAA-1114 / GMI1000) (Ralstonia solanacearum): glmU (Q8Y304)
- Ralstonia pickettii (strain 12J): glmU (B2UD47)
- Rhizobium etli (strain ATCC 51251 / DSM 11541 / JCM 21823 / NBRC 15573 / CFN 42): glmU (Q2K8G2)
- Rhizobium etli (strain CIAT 652): glmU (B3PZN3)
- Rhizobium johnstonii (strain DSM 114642 / LMG 32736 / 3841) (Rhizobium leguminosarum bv. viciae): glmU (Q1MGP8)
- Rhizobium leguminosarum bv. trifolii (strain WSM2304): glmU (B5ZP51)
- Rhizobium meliloti (strain 1021) (Ensifer meliloti) (Sinorhizobium meliloti): glmU (Q92PS3)
- Rhizobium rhizogenes (strain K84 / ATCC BAA-868) (Agrobacterium radiobacter): glmU (B9JF80)
- Rhizorhabdus wittichii (strain DSM 6014 / CCUG 31198 / JCM 15750 / NBRC 105917 / EY 4224 / RW1) (Sphingomonas wittichii): glmU (A5VF26)
- Rhodococcus jostii (strain RHA1): glmU (Q0S4N3)
- Rhodococcus opacus (strain B4): glmU (C1AY41)
- Rhodopseudomonas palustris (strain ATCC BAA-98 / CGA009): glmU (Q6N6F8)
- Rhodopseudomonas palustris (strain BisA53): glmU (Q07MW2)
- Rhodopseudomonas palustris (strain BisB18): glmU (Q214N1)
- Rhodopseudomonas palustris (strain BisB5): glmU (Q136Z3)
- Rhodopseudomonas palustris (strain HaA2): glmU (Q2IW53)
- Rhodopseudomonas palustris (strain TIE-1): glmU (B3QIT8)
- Rhodospirillum rubrum (strain ATCC 11170 / ATH 1.1.1 / DSM 467 / LMG 4362 / NCIMB 8255 / S1): glmU (Q2RPX0)
- Rippkaea orientalis (strain PCC 8801 / RF-1) (Cyanothece sp. (strain PCC 8801)): glmU (B7JVE8)
- Roseobacter denitrificans (strain ATCC 33942 / OCh 114) (Erythrobacter sp. (strain OCh 114)) (Roseobacter denitrificans): glmU (Q163N8)
- Rubrobacter xylanophilus (strain DSM 9941 / JCM 11954 / NBRC 16129 / PRD-1): glmU (Q1AXL7)
- Ruegeria pomeroyi (strain ATCC 700808 / DSM 15171 / DSS-3) (Silicibacter pomeroyi): glmU (Q5LPQ1)
- Ruegeria sp. (strain TM1040) (Silicibacter sp.): glmU (Q1GIQ5)
- Ruthia magnifica subsp. Calyptogena magnifica: glmU (A1AXS8)
- Saccharophagus degradans (strain 2-40 / ATCC 43961 / DSM 17024): glmU (Q21DL5)
- Salmonella agona (strain SL483): glmU (B5EYZ3)
- Salmonella arizonae (strain ATCC BAA-731 / CDC346-86 / RSK2980): glmU (A9MJS2)
- Salmonella choleraesuis (strain SC-B67): glmU (Q57HY1)
- Salmonella dublin (strain CT_02021853): glmU (B5FN29)
- Salmonella enteritidis PT4 (strain P125109): glmU (B5QUS1)
- Salmonella gallinarum (strain 287/91 / NCTC 13346): glmU (B5RFW6)
- Salmonella heidelberg (strain SL476): glmU (B4TAW9)
- Salmonella newport (strain SL254): glmU (B4SYC8)
- Salmonella paratyphi A (strain AKU_12601): glmU (B5BIN3)
- Salmonella paratyphi A (strain ATCC 9150 / SARB42): glmU (Q5PKV8)
- Salmonella paratyphi B (strain ATCC BAA-1250 / SPB7): glmU (A9MXA3)
- Salmonella schwarzengrund (strain CVM19633): glmU (B4TN27)
- Salmonella typhi: glmU (Q8Z2Q3)
- Salmonella typhimurium (strain LT2 / SGSC1412 / ATCC 700720): glmU (Q8ZKX0)
- Serratia proteamaculans (strain 568): glmU (A8G7N0)
- Shewanella amazonensis (strain ATCC BAA-1098 / SB2B): glmU (A1SBT8)
- Shewanella baltica (strain OS155 / ATCC BAA-1091): glmU (A3DAR2)
- Shewanella baltica (strain OS185): glmU (A6WUI8)
- Shewanella baltica (strain OS195): glmU (A9KX04)
- Shewanella baltica (strain OS223): glmU (B8EDU8)
- Shewanella denitrificans (strain OS217 / ATCC BAA-1090 / DSM 15013): glmU (Q12HQ5)
- Shewanella frigidimarina (strain NCIMB 400): glmU (Q07VU6)
- Shewanella halifaxensis (strain HAW-EB4): glmU (B0TQE8)
- Shewanella loihica (strain ATCC BAA-1088 / PV-4): glmU (A3QJQ7)
- Shewanella oneidensis (strain ATCC 700550 / JCM 31522 / CIP 106686 / LMG 19005 / NCIMB 14063 / MR-1): glmU (Q8E8C2)
- Shewanella pealeana (strain ATCC 700345 / ANG-SQ1): glmU (A8HAG0)
- Shewanella piezotolerans (strain WP3 / JCM 13877): glmU (B8CVU0)
- Shewanella putrefaciens (strain CN-32 / ATCC BAA-453): glmU (A4YCH6)
- Shewanella sediminis (strain HAW-EB3): glmU (A8G1W3)
- Shewanella sp. (strain ANA-3): glmU (A0L2S6)
- Shewanella sp. (strain MR-4): glmU (Q0HD81)
- Shewanella sp. (strain MR-7): glmU (Q0HPG3)
- Shewanella sp. (strain W3-18-1): glmU (A1RQA8)
- Shewanella woodyi (strain ATCC 51908 / MS32): glmU (B1KQ31)
- Shigella boydii serotype 18 (strain CDC 3083-94 / BS512): glmU (B2TUP5)
- Shigella boydii serotype 4 (strain Sb227): glmU (Q31UN0)
- Shigella dysenteriae serotype 1 (strain Sd197): glmU (Q329R9)
- Shigella flexneri: glmU (Q83IY3)
- Shigella flexneri serotype 5b (strain 8401): glmU (Q0SYU6)
- Shigella sonnei (strain Ss046): glmU (Q3YVN4)
- Shouchella clausii (strain KSM-K16) (Alkalihalobacillus clausii): glmU (Q5WAD9)
- Sinorhizobium fredii (strain NBRC 101917 / NGR234): glmU (C3MCF7)
- Sinorhizobium medicae (strain WSM419) (Ensifer medicae): glmU (A6U9C1)
- Sodalis glossinidius (strain morsitans): glmU (Q2NQ84)
- Solibacter usitatus (strain Ellin6076): glmU (Q01YD9)
- Sorangium cellulosum (strain So ce56) (Polyangium cellulosum (strain So ce56)): glmU (A9FSV7)
- Sphingopyxis alaskensis (strain DSM 13593 / LMG 18877 / RB2256) (Sphingomonas alaskensis): glmU (Q1GTD8)
- Staphylococcus aureus (strain COL): glmU (Q5HIH6)
- Staphylococcus aureus (strain MRSA252): glmU (Q6GJH2)
- Staphylococcus aureus (strain MSSA476): glmU (Q6GBY9)
- Staphylococcus aureus (strain MW2): glmU (Q8NXZ7)
- Staphylococcus aureus (strain Mu50 / ATCC 700699): glmU (Q99WA4)
- Staphylococcus aureus (strain N315): glmU (Q7A7B4)
- Staphylococcus aureus (strain NCTC 8325 / PS 47): glmU (Q2G0S3)
- Staphylococcus aureus (strain USA300): glmU (Q2FJE2)
- Staphylococcus aureus (strain bovine RF122 / ET3-1): glmU (Q2YVU6)
- Staphylococcus carnosus (strain TM300): glmU (B9DLD6)
- Staphylococcus epidermidis: glmU (Q937Z1)
- Staphylococcus epidermidis (strain ATCC 12228 / FDA PCI 1200): glmU (Q8CMT0)
- Staphylococcus epidermidis (strain ATCC 35984 / DSM 28319 / BCRC 17069 / CCUG 31568 / BM 3577 / RP62A): glmU (Q5HRQ6)
- Staphylococcus haemolyticus (strain JCSC1435): glmU (Q4L3F6)
- Staphylococcus saprophyticus subsp. saprophyticus (strain ATCC 15305 / DSM 20229 / NCIMB 8711 / NCTC 7292 / S-41): glmU (Q49V08)
- Stenotrophomonas maltophilia (strain K279a): glmU (B2FHY5)
- Stenotrophomonas maltophilia (strain R551-3): glmU (B4SJR6)
- Streptococcus agalactiae serotype III (strain NEM316): glmU (Q8E409)
- Streptococcus agalactiae serotype Ia (strain ATCC 27591 / A909 / CDC SS700): glmU (Q3JZY6)
- Streptococcus agalactiae serotype V (strain ATCC BAA-611 / 2603 V/R): glmU (Q8DYE6)
- Streptococcus equi subsp. zooepidemicus (strain ATCC 35246 / C74-63): glmU (Q8GQP7)
- Streptococcus gordonii (strain Challis / ATCC 35105 / BCRC 15272 / CH1 / DL1 / V288): glmU (A8AY88)
- Streptococcus mutans serotype c (strain ATCC 700610 / UA159): glmU (Q8DSX2)
- Streptococcus pneumoniae (strain 70585): glmU (C1C6W6)
- Streptococcus pneumoniae (strain ATCC BAA-255 / R6): glmU (Q8DQ18)
- Streptococcus pneumoniae (strain Hungary19A-6): glmU (B1IBE8)
- Streptococcus pneumoniae (strain JJA): glmU (C1CDY3)
- Streptococcus pneumoniae (strain Taiwan19F-14): glmU (C1CRR4)
- Streptococcus pneumoniae serotype 19F (strain G54): glmU (B5E4A8)
- Streptococcus pneumoniae serotype 2 (strain D39 / NCTC 7466): glmU (Q04KU2)
- Streptococcus pneumoniae serotype 4 (strain ATCC BAA-334 / TIGR4): glmU (Q97R46)
- Streptococcus pyogenes serotype M1: glmU (Q9A163)
- Streptococcus pyogenes serotype M12 (strain MGAS2096): glmU (Q1JD75)
- Streptococcus pyogenes serotype M12 (strain MGAS9429): glmU (Q1JN46)
- Streptococcus pyogenes serotype M18 (strain MGAS8232): glmU (Q8P286)
- Streptococcus pyogenes serotype M28 (strain MGAS6180): glmU (Q48UZ1)
- Streptococcus pyogenes serotype M3 (strain ATCC BAA-595 / MGAS315): glmU (P0DB62)
- Streptococcus pyogenes serotype M3 (strain SSI-1): glmU (P0DB63)
- Streptococcus pyogenes serotype M4 (strain MGAS10750): glmU (Q1J847)
- Streptococcus pyogenes serotype M49 (strain NZ131): glmU (B5XK49)
- Streptococcus pyogenes serotype M5 (strain Manfredo): glmU (A2RG45)
- Streptococcus pyogenes serotype M6 (strain ATCC BAA-946 / MGAS10394): glmU (Q5XDJ2)
- Streptococcus sanguinis (strain SK36): glmU (A3CPC4)
- Streptococcus suis (strain 05ZYH33): glmU (A4VWR1)
- Streptococcus suis (strain 98HAH33): glmU (A4W313)
- Streptococcus thermophilus (strain ATCC BAA-250 / LMG 18311): glmU (Q5M5C8)
- Streptococcus thermophilus (strain ATCC BAA-491 / LMD-9): glmU (Q03LQ1)
- Streptococcus thermophilus (strain CNRZ 1066): glmU (Q5M0U2)
- Streptococcus uberis (strain ATCC BAA-854 / 0140J): glmU (B9DRD5)
- Streptomyces avermitilis (strain ATCC 31267 / DSM 46492 / JCM 5070 / NBRC 14893 / NCIMB 12804 / NRRL 8165 / MA-4680): glmU (Q82HE8)
- Streptomyces coelicolor (strain ATCC BAA-471 / A3(2) / M145): glmU (Q8CJX6)
- Streptomyces griseus subsp. griseus (strain JCM 4626 / CBS 651.72 / NBRC 13350 / KCC S-0626 / ISP 5235): glmU (B1VUI7)
- Stutzerimonas stutzeri (strain A1501) (Pseudomonas stutzeri): glmU (A4VS60)
- Sulfurimonas denitrificans (strain ATCC 33889 / DSM 1251) (Thiomicrospira denitrificans (strain ATCC 33889 / DSM 1251)): glmU (Q30RT9)
- Sulfurisphaera tokodaii (strain DSM 16993 / JCM 10545 / NBRC 100140 / 7) (Sulfolobus tokodaii): STK_04520 (Q975F9)
- Sulfurovum sp. (strain NBC37-1): glmU (A6QBC4)
- Symbiobacterium thermophilum (strain DSM 24528 / JCM 14929 / IAM 14863 / T): glmU (Q67JC8)
- Synechococcus elongatus (strain ATCC 33912 / PCC 7942 / FACHB-805) (Anacystis nidulans R2): glmU (Q31RJ9)
- Synechococcus sp. (strain ATCC 27144 / PCC 6301 / SAUG 1402/1) (Anacystis nidulans): glmU (Q5N2Q6)
- Synechococcus sp. (strain CC9311): glmU (Q0I9Y4)
- Synechococcus sp. (strain CC9605): glmU (Q3AKJ8)
- Synechococcus sp. (strain CC9902): glmU (Q3AVF3)
- Synechococcus sp. (strain JA-2-3B'a(2-13)) (Cyanobacteria bacterium Yellowstone B-Prime): glmU (Q2JII9)
- Synechococcus sp. (strain JA-3-3Ab) (Cyanobacteria bacterium Yellowstone A-Prime): glmU (Q2JVA4)
- Synechococcus sp. (strain RCC307): glmU (A5GT42)
- Synechocystis sp. (strain ATCC 27184 / PCC 6803 / Kazusa): glmU (Q55504)
- Syntrophomonas wolfei subsp. wolfei (strain DSM 2245B / Goettingen): glmU (Q0B0S9)
- Syntrophotalea carbinolica (strain DSM 2380 / NBRC 103641 / GraBd1) (Pelobacter carbinolicus): glmU (Q3A0D8)
- Thermoanaerobacter pseudethanolicus (strain ATCC 33223 / 39E) (Clostridium thermohydrosulfuricum): glmU (B0KBF5)
- Thermobifida fusca (strain YX): glmU (Q47SW5)
- Thermodesulfovibrio yellowstonii (strain ATCC 51303 / DSM 11347 / YP87): glmU (B5YHS4)
- Thermosipho africanus (strain TCF52B): glmU (B7IFM4)
- Thermosipho melanesiensis (strain DSM 12029 / CIP 104789 / BI429): glmU (A6LJD6)
- Thermosynechococcus vestitus (strain NIES-2133 / IAM M-273 / BP-1): glmU (Q8DLT5)
- Thermotoga maritima (strain ATCC 43589 / DSM 3109 / JCM 10099 / NBRC 100826 / MSB8): glmU (Q9X1W4)
- Thermotoga petrophila (strain ATCC BAA-488 / DSM 13995 / JCM 10881 / RKU-1): glmU (A5ILV3)
- Thermotoga sp. (strain RQ2): glmU (B1LBD9)
- Thermus thermophilus (strain ATCC 27634 / DSM 579 / HB8): glmU (Q5SLA8)
- Thermus thermophilus (strain ATCC BAA-163 / DSM 7039 / HB27): glmU (Q72LP1)
- Thioalkalivibrio sulfidiphilus (strain HL-EbGR7): glmU (B8GRB6)
- Thiobacillus denitrificans (strain ATCC 25259 / T1): glmU (Q3SF69)
- Tolumonas auensis (strain DSM 9187 / NBRC 110442 / TA 4): glmU (C4L8R0)
- Trichlorobacter lovleyi (strain ATCC BAA-1151 / DSM 17278 / SZ) (Geobacter lovleyi): glmU (B3E414)
- Trichodesmium erythraeum (strain IMS101): glmU (Q118R6)
- Trichormus variabilis (strain ATCC 29413 / PCC 7937) (Anabaena variabilis): glmU (Q3MC88)
- Tropheryma whipplei (strain TW08/27) (Whipple's bacillus): glmU (Q83NE5)
- Tropheryma whipplei (strain Twist) (Whipple's bacillus): glmU (Q83GR0)
- Vesicomyosocius okutanii subsp. Calyptogena okutanii (strain HA): glmU (A5CVK9)
- Vibrio campbellii (strain ATCC BAA-1116): glmU (A7N0Z7)
- Vibrio cholerae serotype O1 (strain ATCC 39315 / El Tor Inaba N16961): glmU (Q9KNH7)
- Vibrio cholerae serotype O1 (strain ATCC 39541 / Classical Ogawa 395 / O395): glmU (A5F461)
- Vibrio cholerae serotype O1 (strain M66-2): glmU (C3LSI7)
- Vibrio parahaemolyticus serotype O3:K6 (strain RIMD 2210633): glmU (Q87KB0)
- Vibrio vulnificus (strain CMCP6): glmU (Q8DDG6)
- Vibrio vulnificus (strain YJ016): glmU (Q7MGI2)
- Wigglesworthia glossinidia brevipalpis: glmU (Q8D3J1)
- Wolbachia pipientis wMel: glmU (Q73IM4)
- Wolbachia sp. subsp. Brugia malayi (strain TRS): glmU (Q5GTJ4)
- Wolinella succinogenes (strain ATCC 29543 / DSM 1740 / CCUG 13145 / JCM 31913 / LMG 7466 / NCTC 11488 / FDC 602W) (Vibrio succinogenes): glmU (Q7M7T9)
- Xanthobacter versatilis: glmU (A7INP6)
- Xanthomonas campestris pv. campestris (strain 8004): glmU (Q4UQF8)
- Xanthomonas campestris pv. campestris (strain ATCC 33913 / DSM 3586 / NCPPB 528 / LMG 568 / P 25): glmU (Q8PCZ1)
- Xanthomonas campestris pv. campestris (strain B100): glmU (B0RWB8)
- Xanthomonas citri pv. citri (strain 306): glmU (Q8PGH2)
- Xanthomonas euvesicatoria pv. vesicatoria (strain 85-10) (Xanthomonas campestris pv. vesicatoria): glmU (Q3BP20)
- Xanthomonas oryzae pv. oryzae (strain KACC10331 / KXO85): glmU (Q5H4Y0)
- Xanthomonas oryzae pv. oryzae (strain MAFF 311018): glmU (Q2P7P9)
- Xylella fastidiosa (strain 9a5c): glmU (Q9PE88)
- Xylella fastidiosa (strain M12): glmU (B0U595)
- Xylella fastidiosa (strain M23): glmU (B2I874)
- Xylella fastidiosa (strain Temecula1 / ATCC 700964): glmU (Q87E93)
- Yersinia enterocolitica serotype O:8 / biotype 1B (strain NCTC 13174 / 8081): glmU (A1JTC3)
- Yersinia pestis: glmU (Q8Z9S7)
- Yersinia pestis (strain Pestoides F): glmU (A4TSJ5)
- Yersinia pestis bv. Antiqua (strain Antiqua): glmU (Q1C097)
- Yersinia pestis bv. Antiqua (strain Nepal516): glmU (Q1CCH7)
- Yersinia pseudotuberculosis serotype I (strain IP32953): glmU (Q663R0)
- Yersinia pseudotuberculosis serotype IB (strain PB1/+): glmU (B2K849)
- Yersinia pseudotuberculosis serotype O:1b (strain IP 31758): glmU (A7FPD8)
- Yersinia pseudotuberculosis serotype O:3 (strain YPIII): glmU (B1JRN4)
- Zymomonas mobilis subsp. mobilis (strain ATCC 31821 / ZM4 / CP4): glmU (Q5NQ83)
